Pathway figure: Carotenoid pathway diagram
Paper: Genome-wide analysis of the strigolactone biosynthetic and signaling genes in grapevine and their response to salt and drought stresses. Yanyan Yu, et al. PeerJ. 2022;10:e13551. PMC9196262, F1
Possible Homo sapiens genes, matched automatically to the figure's text: DAD1

Caption: The carotenoid pathway diagram.
